Pathway figure: Retinal mechanisms underlying ON-OFF asymmetry in maintained discharge under photopic light levels provide a working model for the impact of raster-scanned background light
Paper: Asymmetric activation of retinal ON and OFF pathways by AOSLO raster-scanned visual stimuli. Sara S. Patterson, et al. Biomed Opt Express. 2025 Jul 01;16(7). PMC12265502, F10

Caption: Retinal mechanisms underlying ON-OFF asymmetry in maintained discharge under photopic light levels provide a working model for the impact of raster-scanned background light. At rest, ON cells have some baseline discharge (e.g., 12 spikes/sec; Percival et al., 2022) while OFF RGCs fall near 0 spikes/sec. This asymmetry arises because the ON bipolar cells are slightly depolarized (1) at rest and releasing glutamate to the ON RGCs (2). The depolarization of ON bipolar cells spreads through gap junctions to the AII amacrine cells. When depolarized, the AII amacrine cells increase glycine release onto the OFF bipolar cells (3). Glycine, an inhibitory neurotransmitter, hyperpolarizes the OFF bipolar cells, reducing their glutamate release onto OFF RGCs (4-5) at the same time that the depolarized ON bipolar cell increases glutamate release onto ON RGCs (1-2). Any stimulus that further drives the ON pathway – such the brief pulses of light created by raster-scanned background lights – will further depolarize the ON bipolar cells and ON RGCs (1-2) and increase the ON→OFF pathway inhibition (3) through this circuit, resulting in greater rectification of the OFF pathway neurons (4-5)
